# EGFR-SSTR1 complex

Organism: Homo sapiens
Source: CORUM
Cell line: MCF-7 cells
Purification: fluorescent resonance energy transfer
Reference: PMID 19070659

SSTR1 and SSTR5 exist as preformed heterodimers with ErbB1 under basal conditions in MCF-7 cells. SST did not alter these interactions; however, upon treatment with EGF, SSTR1/ErbB1 and SSTR5/ErbB1 heterodimers dissociated in a receptor-specific manner with SSTR1/ErbB1 showing a 60% decrease in FRET efficiency and SSTR5/ErbB1 showing complete loss of FRET efficiency (PMID: 19070659).

Subunits (2):
- SSTR1 (somatostatin receptor 1): Somatostatin receptor type 1
- EGFR (epidermal growth factor receptor): Epidermal growth factor receptor

Functions: epidermal growth factor receptor signaling pathway; G protein-coupled receptor signaling pathway; somatostatin signaling pathway
